CMP-3-deoxy-D-manno-octulosonate biosynthesis in Brucella suis (strain ATCC 23445 / NCTC 10510)

Class: Nucleotide-sugar biosynthesis

Sub-pathway: CMP-3-deoxy-D-manno-octulosonate from 3-deoxy-D-manno-octulosonate and CTP
Step 1 of 1: 3-deoxy-manno-octulosonate cytidylyltransferase, gene kdsB (BSUIS_A0041), UniProt B0CI58, EC 2.7.7.38
  3-deoxy-alpha-D-manno-oct-2-ulosonate + CTP = CMP-3-deoxy-beta-D-manno-octulosonate + diphosphate [RHEA:23448]
  Location: Cytoplasm
  Evidence for the pathway: by sequence model
